Reaction: reduced [NADPH--hemoprotein reductase] + fenbendazole + O2 = oxidized [NADPH--hemoprotein reductase] + 4'-hydroxyfenbendazole + H2O
Not balanced or not checked.

The same reaction in each source database:
- Rhea: fenbendazole + reduced [NADPH--hemoprotein reductase] + O2 = 4'-hydroxyfenbendazole + oxidized [NADPH--hemoprotein reductase] + H2O + H(+)

Names: fenbendazole monooxygenase (4'-hydroxylating)
EC numbers: 1.14.14.75 (fenbendazole monooxygenase (4'-hydroxylating))
Source identifiers: Rhea 56292
MetaNetX MNXR170685
